Reaction: H2O + L-Histidine + O2 <-> NH3 + H2O2 + 2-Oxo-3-[4-imidazolyl]-propanoate (SABIO-RK)

Agkistrodon rhodostoma: L-amino-acid oxidase (EC 1.4.3.2).
  H2O + L-Histidine + O2 => NH3 + 2-Oxo-3-[4-imidazolyl]-propanoate + H2O2; rate law Michaelis-Menten; pH 8.5, 25 °C; concentration(unknown compound) 0.002 to 0.007 mg/ml, Km(L-Histidine) 0.0025 M, kcat/Km(L-Histidine) 328 M^-1 s^-1, kcat 0.82 s^-1
Bungarus fasciatus: L-amino-acid oxidase (EC 1.4.3.2), A8QL52. Source: Purification, characterization and biological activities of the L-amino acid oxidase from Bungarus fasciatus snake venom (PMID 19393676).
  H2O + O2 + L-Histidine => 2-Oxo-3-[4-imidazolyl]-propanoate + NH3 + H2O2; tissue venom; cofactor FAD; rate law Michaelis-Menten; pH 8.5, 25 °C; kcat 483.1 s^-1, kcat/Km(L-Histidine) 9.982e+04 M^-1 s^-1, Km(L-Histidine) 0.00484 M, concentration(unknown compound) 0.004 to 0.02 mg/ml
Naja kaouthia: L-amino-acid oxidase (EC 1.4.3.2), P0C2D4. Source: Purification and properties of the L-amino acid oxidase from monocellate cobra (Naja naja kaouthia) venom (PMID 1612186).
  H2O + O2 + L-Histidine => H2O2 + 2-Oxo-3-[4-imidazolyl]-propanoate + NH3; tissue venom; rate law Michaelis-Menten; pH 8.5, 25 °C; kcat 9.74 s^-1, kcat/Km(L-Histidine) 1774 M^-1 s^-1, Km(L-Histidine) 0.00549 M, concentration(unknown compound) 0.0024 mg/ml
Ophiophagus hannah: L-amino-acid oxidase (EC 1.4.3.2).
  L-Histidine + O2 + H2O => 2-Oxo-3-[4-imidazolyl]-propanoate + H2O2 + NH3; rate law Michaelis-Menten; pH 8.5, 25 °C; kcat 108.2 s^-1, concentration(unknown compound) 0.005 mg/ml, kcat/Km(L-Histidine) 3.572e+04 M^-1 s^-1, Km(L-Histidine) 0.003 M